GET1 and GET2 contribute to membrane inserrtase activity
GO-CAM causal activity model. Organism: Saccharomyces cerevisiae S288C.
Gene products: GET1, GET2

Other statements:
- GET1 (contributes to membrane insertase activity (part of tail-anchored membrane protein insertion into ER membrane; occurs in endoplasmic reticulum membrane)) [PMID 25043001]
- GET2 (contributes to membrane insertase activity (part of tail-anchored membrane protein insertion into ER membrane; occurs in endoplasmic reticulum membrane)) [PMID 25043001]